MIR107 (microRNA 107)
Signalling relations curated in SPIKE. Organism: Homo sapiens.

- Downstream: MIR107 inhibits (-) CDCA4. quantitative RT-PCR [Takahashi 2009, PMID 19688090]
- Downstream: MIR107 inhibits (-) AGO3. Western blot [Wang 2010, PMID 20042474]
- Downstream: MIR107 inhibits (-) RAB1B. quantitative RT-PCR [Takahashi 2009, PMID 19688090]
- Downstream: MIR107 inhibits (-) AGO2. Western blot [Wang 2010, PMID 20042474]
- Downstream: MIR107 inhibits (-) AGO1. Western blot [Wang 2010, PMID 20042474]
- Downstream: MIR107 inhibits (-) CRKL. quantitative RT-PCR [Takahashi 2009, PMID 19688090]
- Downstream: MIR107 inhibits (-) CDK6. quantitative RT-PCR [Takahashi 2009, PMID 19688090]
- Downstream: MIR107 inhibits (-) PLAG1. Luciferase activity assay [Pallasch 2009, PMID 19692702]
- Downstream: MIR107 inhibits (-) CCNE1. quantitative RT-PCR [Takahashi 2009, PMID 19688090]